Causal activity model. Organism: Homo sapiens.

1. double-stranded RNA binding, enabled by NLRP1 [direct assay: PMID 33243852]
   occurs in: cytosol [PMID 17164409]
   part of: defense response to virus [PMID 33243852]
   directly positively regulates (+) step 2 (NLRP1 pattern recognition receptor activity) [direct assay: PMID 33243852]

2. pattern recognition receptor activity, enabled by NLRP1 [direct assay: PMID 33243852]
   occurs in: cytosol [PMID 17164409]
   part of: NLRP1 inflammasome complex assembly [PMID 33243852]
   directly positively regulates (+) step 5 (NLRP1 molecular condensate scaffold activity) [direct assay: PMID 33420028, PMID 33420033]

3. dipeptidyl-peptidase activity, enabled by DPP8 [direct assay: PMID 33731929, PMID 33731932]
   occurs in: cytoplasm [PMID 12534281]
   part of: negative regulation of programmed cell death [PMID 33731929, PMID 33731932]
   small-molecule inhibitor (-): Val-boroPro(1+)
   directly negatively regulates (-) step 5 (NLRP1 molecular condensate scaffold activity) [direct assay: PMID 33731929, PMID 33731932]

4. dipeptidyl-peptidase activity, enabled by DPP9 [direct assay: PMID 33731929, PMID 33731932]
   occurs in: cytosol [PMID 15245913]
   part of: negative regulation of programmed cell death [PMID 33731929, PMID 33731932]
   small-molecule inhibitor (-): Val-boroPro(1+)
   directly negatively regulates (-) step 5 (NLRP1 molecular condensate scaffold activity) [direct assay: PMID 33731929, PMID 33731932]

5. molecular condensate scaffold activity, enabled by NLRP1 [direct assay: PMID 33420028, PMID 33420033]
   occurs in: cytosol [PMID 17164409]
   part of: NLRP1 inflammasome complex assembly [PMID 33420028, PMID 33420033]
   directly positively regulates (+) step 6 (NLRP1 signaling adaptor activity) [direct assay: PMID 22665479]

6. signaling adaptor activity, enabled by NLRP1 [direct assay: PMID 22665479]
   input: PYCARD [PMID 22665479]
   occurs in: cytosol [PMID 17164409]
   part of: NLRP1 inflammasome complex assembly [PMID 22665479]
   directly positively regulates (+) step 7 (NLRP1 cysteine-type endopeptidase activator activity) [direct assay: PMID 22665479]

7. cysteine-type endopeptidase activator activity, enabled by NLRP1 [direct assay: PMID 22665479]
   input: CASP1 [PMID 22665479]
   occurs in: cytosol [PMID 17164409]
   part of: NLRP1 inflammasome complex assembly [PMID 22665479]
   directly positively regulates (+) step 8 (CASP1 cysteine-type endopeptidase activity) [direct assay: PMID 22665479]

8. cysteine-type endopeptidase activity, enabled by CASP1 [direct assay: PMID 32109412]
   input: CASP1 [PMID 32109412]
   occurs in: cytosol [PMID 20197547]
   part of: protein maturation [PMID 32109412]
   directly positively regulates (+) step 9 (CASP1 cysteine-type endopeptidase activity) [direct assay: PMID 32109412]

9. cysteine-type endopeptidase activity, enabled by CASP1 [direct assay: PMID 32109412]
   input: GSDMD [PMID 32109412]
   occurs in: cytosol [PMID 20197547]
   part of: protein maturation [PMID 32109412]
   directly positively regulates (+) step 10 (GSDMD phosphatidylinositol-4,5-bisphosphate binding) [direct assay: PMID 32109412]

10. phosphatidylinositol-4,5-bisphosphate binding, enabled by GSDMD [direct assay: PMID 27281216]
   occurs in: plasma membrane [PMID 32109412]
   part of: pyroptotic cell death [PMID 32109412]
   directly positively regulates (+) step 11 (GSDMD wide pore channel activity) [direct assay: PMID 27281216]

11. wide pore channel activity, enabled by GSDMD [direct assay: PMID 32109412]
   occurs in: plasma membrane [PMID 32109412]
   part of: pyroptotic cell death [PMID 32109412]

Gene products: CASP1, DPP8, DPP9, GSDMD, NLRP1, PYCARD

Model: NLRP1 inflammasome leading to pyroptosis (Human)